Mupirocin
KEGG compound C11758
Also called: Pseudomonic acid A

Properties:
- Formula: C26H44O9
- Exact mass: 500.2985
- Mol weight: 500.62

Comment:
- Same as: D01076

Cross-references:
- CAS: 12650-69-0
- PubChem: 13922
- PDB-CCD: MRC[PDBj]
- J-GLOBAL: J15.623J
